MNXR205820: reaction in the MetaNetX namespace

Reaction: Taurine conjugate of S-ibuprofen + H(+) + CoA = ibuprofen-CoA-S form + taurine
Mass and charge balanced.
Compounds:
- Taurine conjugate of S-ibuprofen (MNXM1094242; biggM:tauribup__S), C15H22NO4S, charge -1, SMILES CC(C)CC1=CC=C(C(C)C([O-])=NCCS(=O)(=O)O)C=C1
- H(+) (MNXM1; mnx:PROTON), H, charge 1, SMILES [H+]
- CoA (MNXM727276; chebi:57287), C21H32N7O16P3S, charge -4, SMILES CC(C)(COP(=O)([O-])OP(=O)([O-])OC[C@H]1O[C@@H](N2C=NC3=C2N=CN=C3N)[C@H](O)[C@@H]1OP(=O)([O-])[O-])[C@@H](O)C(=O)NCCC(=O)NCCS
- ibuprofen-CoA-S form (MNXM1560627; vmhM:ibupcoa_S), C34H48N7O17P3S, charge -4, SMILES CC(C)CC1=CC=C(C(C)C(=O)SCCN=C([O-])CCN=C([O-])C(O)C(C)(C)COP(=O)(O)OP(=O)(O)OCC2OC(N3C=NC4=C(N)N=CN=C43)C(O)C2OP(=O)([O-])[O-])C=C1
- taurine (MNXM282; chebi:507393), C2H7NO3S, charge 0, SMILES [NH3+]CCS(=O)(=O)[O-]

The same reaction in each source database:
- VMH IBUP_SCONJhep: Taurine + ibuprofen-CoA-S form => h + Coenzyme A + taurine conjugate of S-ibuprofen
